References for The Neurotransmitter Receptor, Cys loop, Ligand-gated Ion Channel (LIC) Family (TC 1.A.9) (part 3 of 3)
============================================================

Panicker, S., H. Cruz, C. Arrabit, K.F. Suen, and P.A. Slesinger. (2004). Minimal structural rearrangement of the cytoplasmic pore during activation of the 5-HT3A receptor. J. Biol. Chem. 279: 28149-28158.
Pantazis, A., A. Segaran, C.H. Liu, A. Nikolaev, J. Rister, A.S. Thum, T. Roeder, E. Semenov, M. Juusola, and R.C. Hardie. (2008). Distinct roles for two histamine receptors (HclA and HclB) at the Drosophila photoreceptor synapse. J. Neurosci. 28: 7250-7259.
Papke, R.L., J.D. Buhr, M.M. Francis, K.I. Choi, J.S. Thinschmidt, and N.A. Horenstein. (2005). The effects of subunit composition on the inhibition of nicotinic receptors by the amphipathic blocker 2,2,6,6-tetramethylpiperidin-4-yl heptanoate. Mol Pharmacol 67: 1977-1990.
Parikh, R.B., M. Bali, and M.H. Akabas. (2011). Structure of the M2 transmembrane segment of GLIC, a prokaryotic Cys loop receptor homologue from Gloeobacter violaceus, probed by substituted cysteine accessibility. J. Biol. Chem. 286: 14098-14109.
Perić, M., I. Bečeheli, L. Čičin-Šain, G. Desoye, and J. Štefulj. (2022). Serotonin system in the human placenta - the knowns and unknowns. Front Endocrinol (Lausanne) 13: 1061317.
Peters, J.A., M.A. Cooper, J.E. Carland, M.R. Livesey, T.G. Hales, and J.J. Lambert. (2010). Novel structural determinants of single channel conductance and ion selectivity in 5-hydroxytryptamine type 3 and nicotinic acetylcholine receptors. J. Physiol. 588: 587-596.
Pfaff, J., H. Reinwald, S.U. Ayobahan, J. Alvincz, B. Göckener, O. Shomroni, G. Salinas, R.A. Düring, C. Schäfers, and S. Eilebrecht. (2021). Toxicogenomic differentiation of functional responses to fipronil and imidacloprid in Daphnia magna. Aquat Toxicol 238: 105927. [Epub: Ahead of Print]
Pierce, S.R., A.L. Germann, S.Q. Xu, S.L. Menon, M.O. Ortells, H.R. Arias, and G. Akk. (2023). Mutational Analysis of Anesthetic Binding Sites and Their Effects on GABA Receptor Activation and Modulation by Positive Allosteric Modulators of the α7 Nicotinic Receptor. Biomolecules 13:.
Pirayesh, E., A.G. Stuebler, A. Pandhare, and M. Jansen. (2019). Delineating the Site of Interaction of the 5-HT Receptor with the Chaperone Protein RIC-3. Biophys. J. [Epub: Ahead of Print]
Pirayesh, E., H.Q. Do, G. Ferreira, A. Pandhare, Z.R. Gallardo, and M. Jansen. (2023). Identification of a binding site for bupropion in ligand-gated ion channel. bioRxiv.
Price, K.L. and S.C.R. Lummis. (2018). Characterization of a 5-HT-ELIC Chimera Revealing the Sites of Action of Modulators. ACS Chem Neurosci. [Epub: Ahead of Print]
Price, K.L., Y. Hirayama, and S.C. Lummis. (2017). Subtle Differences among 5-HT3AC, 5-HT3AD, and 5-HT3AE Receptors Are Revealed by Partial Agonists. ACS Chem Neurosci. [Epub: Ahead of Print]
Puig, M.V. and A.T. Gulledge. (2011). Serotonin and prefrontal cortex function: neurons, networks, and circuits. Mol Neurobiol 44: 449-464.
Puinean AM., Lansdell SJ., Collins T., Bielza P. and Millar NS. (2013). A nicotinic acetylcholine receptor transmembrane point mutation (G275E) associated with resistance to spinosad in Frankliniella occidentalis. J Neurochem. 124(5):590-601.
Purohit, P. and A. Auerbach. (2007). Acetylcholine receptor gating: movement in the α-subunit extracellular domain. J. Gen. Physiol. 130(6):569-579.
Purohit, P., A. Mitra, and A. Auerbach. (2007). A stepwise mechanism for acetylcholine receptor channel gating. Nature 446: 930-933.
Quadri, M., S. Garai, G.A. Thakur, C. Stokes, A. Gulsevin, N.A. Horenstein, and R.L. Papke. (2018). Macroscopic and microscopic activation of α7 nicotinic acetylcholine receptors by the structurally unrelated ago-PAMs B-973B and GAT107. Mol Pharmacol. [Epub: Ahead of Print]
Raisch, T. and S. Raunser. (2023). The modes of action of ion-channel-targeting neurotoxic insecticides: lessons from structural biology. Nat Struct Mol Biol 30: 1411-1427.
Ranganathan, R., S.C. Cannon and H.R. Horvitz. (2000). MOD-1 is a serotonin-gated chloride channel that modulates locomotory behavior in C. elegans. Nature 408: 470-473.
Reeves, D.C. and S.C.R. Lummis. (2002). The molecular basis of the structure and function of the 5-HT3 receptor: a model ligand-gated ion channel. Mol. Membrane Biol. 19: 11-26.
Rice, H.C., D. de Malmazet, A. Schreurs, S. Frere, I. Van Molle, A.N. Volkov, E. Creemers, I. Vertkin, J. Nys, F.M. Ranaivoson, D. Comoletti, J.N. Savas, H. Remaut, D. Balschun, K.D. Wierda, I. Slutsky, K. Farrow, B. De Strooper, and J. de Wit. (2019). Secreted amyloid-β precursor protein functions as a GABAR1a ligand to modulate synaptic transmission. Science 363:.
Rienzo, M., S.C. Lummis, and D.A. Dougherty. (2014). Structural requirements in the transmembrane domain of GLIC revealed by incorporation of noncanonical histidine analogs. Chem Biol 21: 1700-1706.
Ringstad, N., N. Abe, and H.R. Horvitz. (2009). Ligand-gated chloride channels are receptors for biogenic amines in C. elegans. Science 325: 96-100.
Roberts, M.T., R. Phelan, B.S. Erlichman, R.N. Pillai, L. Ma, G.F. Lopreato, and S.J. Mihic. (2006). Occupancy of a single anesthetic binding pocket is sufficient to enhance glycine receptor function. J. Biol. Chem. 281: 3305-3311.
Rossokhin, A. (2020). The general anesthetic etomidate and fenamate mefenamic acid oppositely affect GABAR and GlyR: a structural explanation. Eur Biophys. J. 49: 591-607.
Rossokhin, A.V., I.N. Sharonova, A. Dvorzhak, J.V. Bukanova, and V.G. Skrebitsky. (2019). The mechanisms of potentiation and inhibition of GABA receptors by non-steroidal anti-inflammatory drugs, niflumic and mefenamic acids. Neuropharmacology 107795. [Epub: Ahead of Print]
Rovšnik, U., Y. Zhuang, B.O. Forsberg, M. Carroni, L. Yvonnesdotter, R.J. Howard, and E. Lindahl. (2021). Dynamic closed states of a ligand-gated ion channel captured by cryo-EM and simulations. Life Sci Alliance 4:.
Safratowich, B.D., C. Lor, L. Bianchi, and L. Carvelli. (2013). Amphetamine activates an amine-gated chloride channel to generate behavioral effects in Caenorhabditis elegans. J. Biol. Chem. 288: 21630-21637.
Sajan, S.A., R. Gradisch, F.D. Vogel, A.J. Coffey, D. Salyakina, D. Soler, P. Jayakar, A. Jayakar, S.E. Bianconi, A.H. Cooper, S. Liu, N. William, I. Benkel-Herrenbrück, R. Maiwald, C. Heller, S. Biskup, S. Leiz, D.S. Westphal, M. Wagner, A. Clarke, T. Stockner, M. Ernst, A. Kesari, and M. Krenn. (2024). De novo variants in GABRA4 are associated with a neurological phenotype including developmental delay, behavioral abnormalities and epilepsy. Eur J Hum Genet 32: 912-919.
Sanchis-Juan, A., M.A. Hasenahuer, J.A. Baker, A. McTague, K. Barwick, M.A. Kurian, S.T. Duarte, , K.J. Carss, J. Thornton, and F.L. Raymond. (2020). Structural analysis of pathogenic missense mutations in GABRA2 and identification of a novel de novo variant in the desensitization gate. Mol Genet Genomic Med e1106. [Epub: Ahead of Print]
Sanders, V.R. and N.S. Millar. (2023). Potentiation and allosteric agonist activation of α7 nicotinic acetylcholine receptors: binding sites and hypotheses. Pharmacol Res 191: 106759.
Sanders, V.R., A. Sweeney, M. Topf, and N.S. Millar. (2022). Stoichiometry-Selective Antagonism of α4β2 Nicotinic Acetylcholine Receptors by Fluoroquinolone Antibiotics. ACS Chem Neurosci 13: 1805-1817.
Sarang, S.S., S.M. Lukyanova, D.D. Brown, B.S. Cummings, S.R. Gullans, and R.G. Schnellmann. (2008). Identification, coassembly, and activity of γ- aminobutyric acid receptor subunits in renal proximal tubular cells. J. Pharmacol. Exp. Ther. 324: 376-382.
Sauguet L., Shahsavar A., Poitevin F., Huon C., Menny A., Nemecz A., Haouz A., Changeux JP., Corringer PJ. and Delarue M. (2014). Crystal structures of a pentameric ligand-gated ion channel provide a mechanism for activation. Proc Natl Acad Sci U S A. 111(3):966-71.
Sauguet, L., R.J. Howard, L. Malherbe, U.S. Lee, P.J. Corringer, R. Adron Harris, and M. Delarue. (2013). Structural basis for potentiation by alcohols and anaesthetics in a ligand-gated ion channel. Nat Commun 4: 1697.
Schaefer, N., A. Berger, J. van Brederode, F. Zheng, Y. Zhang, S. Leacock, L. Littau, S. Jablonka, S. Malhotra, M. Topf, F. Winter, D. Davydova, J.W. Lynch, C.J. Paige, C. Alzheimer, R.J. Harvey, and C. Villmann. (2017). Disruption of a Structurally Important Extracellular Element in the Glycine Receptor Leads to Decreased Synaptic Integration and Signaling Resulting in Severe Startle Disease. J. Neurosci. 37: 7948-7961.
Schaefer, N., V. Roemer, D. Janzen, and C. Villmann. (2018). Impaired Glycine Receptor Trafficking in Neurological Diseases. Front Mol Neurosci 11: 291.
Schmandt, N., P. Velisetty, S.V. Chalamalasetti, R.A. Stein, R. Bonner, L. Talley, M.D. Parker, H.S. Mchaourab, V.C. Yee, D.T. Lodowski, and S. Chakrapani. (2015). A chimeric prokaryotic pentameric ligand-gated channel reveals distinct pathways of activation. J Gen Physiol 146: 323-340.
Schmauder, R., T. Eick, E. Schulz, G. Sammler, E. Voigt, G. Mayer, H. Ginter, G. Ditze, and K. Benndorf. (2023). Fast functional mapping of ligand-gated ion channels. Commun Biol 6: 1003.
Schofield, C.M. and N.L. Harrison. (2005). Transmembrane residues define the action of isoflurane at the GABAA receptor α-3 subunit. Brain Res 1032: 30-35.
Seljeset, S., D.P. Bright, P. Thomas, and T.G. Smart. (2018). Probing GABAreceptors with inhibitory neurosteroids. Neuropharmacology. [Epub: Ahead of Print]
Sente, A., R. Desai, K. Naydenova, T. Malinauskas, Y. Jounaidi, J. Miehling, X. Zhou, S. Masiulis, S.W. Hardwick, D.Y. Chirgadze, K.W. Miller, and A.R. Aricescu. (2022). Differential assembly diversifies GABA receptor structures and signalling. Nature 604: 190-194.
Sgard, F., E. Charpantier, S. Bertrand, N. Walker, D. Caput, D. Graham, D. Bertrand, and F. Besnard. (2002). A novel human nicotinic receptor subunit, alpha10, that confers functionality to the alpha9-subunit. Mol Pharmacol 61: 150-159.
Shalabi, A.R., Z. Yu, X. Zhou, Y. Jounaidi, H. Chen, J. Dai, D.E. Kent, H.J. Feng, S.A. Forman, J.B. Cohen, K.S. Bruzik, and K.W. Miller. (2020). A potent photoreactive general anesthetic with novel binding site selectivity for GABA receptors. Eur J Med Chem 194: 112261.
Shan, T., C. Chen, Q. Ding, X. Chen, H. Zhang, A. Chen, X. Shi, and X. Gao. (2020). Molecular characterization and expression profiles of nicotinic acetylcholine receptors in Bradysia odoriphaga. Pestic Biochem Physiol 165: 104563.
Shen, X.M., M. Milone, H.L. Wang, B. Banwell, D. Selcen, S.M. Sine, and A.G. Engel. (2019). Slow-channel myasthenia due to novel mutation in M2 domain of AChR delta subunit. Ann Clin Transl Neurol 6: 2066-2078.
Shen, X.M., T. Okuno, M. Milone, K. Otsuka, K. Takahashi, H. Komaki, E. Giles, K. Ohno, and A.G. Engel. (2016). Mutations Causing Slow-Channel Myasthenia Reveal that a Valine ring in the Channel Pore of Muscle AChR is Optimized for Stabilizing Channel Gating. Hum Mutat. [Epub: Ahead of Print]
Shen, Y., Q. Huang, M. Ji, C.Y. Hsueh, and L. Zhou. (2022). Smoking-mediated nicotinic acetylcholine receptors (nAChRs) for predicting outcomes for head and neck squamous cell carcinomas. BMC Cancer 22: 1093.
Sheng, C.W., Z.Q. Jia, Y. Ozoe, Q.T. Huang, Z.J. Han, and C.Q. Zhao. (2018). Molecular cloning, spatiotemporal and functional expression of GABA receptor subunits RDL1 and RDL2 of the rice stem borer Chilo suppressalis. Insect Biochem Mol Biol 94: 18-27. [Epub: Ahead of Print]
Shi, S., S.N. Lefebvre, L. Peverini, A.H. Cerdan, P. Milán Rodríguez, M. Gielen, J.P. Changeux, M. Cecchini, and P.J. Corringer. (2023). Illumination of a progressive allosteric mechanism mediating the glycine receptor activation. Nat Commun 14: 795.
Shin, D.J., A.L. Germann, A.D. Johnson, S.A. Forman, J.H. Steinbach, and G. Akk. (2018). Propofol Is an Allosteric Agonist with Multiple Binding Sites on Concatemeric Ternary GABA Receptors. Mol Pharmacol 93: 178-189.
Shivers, B.D., I. Killisch, R. Sprengel, H. Sontheimer, M. Köhler, P.R. Schofield, and P.H. Seeburg. (1989). Two novel GABAA receptor subunits exist in distinct neuronal subpopulations. Neuron. 3: 327-337.
Sigel, E., R. Baur, I. Rácz, J. Marazzi, T.G. Smart, A. Zimmer, and J. Gertsch. (2011). The major central endocannabinoid directly acts at GABA(A) receptors. Proc. Natl. Acad. Sci. USA 108: 18150-18155.
Sine, S.M. and A.G. Engel. (2006). Recent advances in Cys-loop receptor structure and function. Nature 440: 448-455.
Sivilotti, L.G. (2010). What single-channel analysis tells us of the activation mechanism of ligand-gated channels: the case of the glycine receptor. J. Physiol. 588: 45-58.
Smelt, C.L.C., V.R. Sanders, J. Newcombe, R.P. Burt, T.D. Sheppard, M. Topf, and N.S. Millar. (2018). Identification by virtual screening and functional characterisation of novel positive and negative allosteric modulators of the α7 nicotinic acetylcholine receptor. Neuropharmacology 139: 194-204.
Smit, A.B., N.I. Syed, D. Schaap, J. van Minnen, J. Klumperman, K.S. Kits, H. Lodder, R.C. van der Schors, R. van Elk, B. Sorgedrager, K. Brejc, T.K. Sixma, and W.P. Geraerts. (2001). A glia-derived acetylcholine-binding protein that modulates synaptic transmission. Nature 411: 261-268.
Snell, H.D. and E.B. Gonzales. (2016). 5-(N, N-Hexamethylene) amiloride is a GABA-A ρ1 receptor positive allosteric modulator. Channels (Austin) 1-9. [Epub: Ahead of Print]
Solt, K., J.S. Johansson, and D.E. Raines. (2006). Kinetics of anesthetic-induced conformational transitions in a four-α-helix bundle protein. Biochemistry 45: 1435-1441.
Spurny R., Billen B., Howard RJ., Brams M., Debaveye S., Price KL., Weston DA., Strelkov SV., Tytgat J., Bertrand S., Bertrand D., Lummis SC. and Ulens C. (2013). Multisite binding of a general anesthetic to the prokaryotic pentameric Erwinia chrysanthemi ligand-gated ion channel (ELIC). J Biol Chem. 288(12):8355-64.
Squire, M.D., C. Tornøe, H.A. Baylis, J.T. Fleming, E.A. Barnard, and D.B. Sattelle. (1995). Molecular cloning and functional co-expression of a Caenorhabditis elegans nicotinic acetylcholine receptor subunit (acr-2). Receptors Channels 3: 107-115.
Sridhar, A., S.C.R. Lummis, D. Pasini, A. Mehregan, M. Brams, K. Kambara, D. Bertrand, E. Lindahl, R.J. Howard, and C. Ulens. (2021). Regulation of a pentameric ligand-gated ion channel by a semiconserved cationic lipid-binding site. J. Biol. Chem. 297: 100899. [Epub: Ahead of Print]
Steudle, F., S. Rehman, K. Bampali, X. Simeone, Z. Rona, E. Hauser, W.M. Schmidt, P. Scholze, and M. Ernst. (2020). A novel de novo variant of GABRA1 causes increased sensitivity for GABA in vitro. Sci Rep 10: 2379.
Stevanovic, S., D.S. Marjanović, S.M. Trailović, N. Zdravković, A. Perdih, and K. Nikolic. (2021). Potential modulating effect of the Ascaris suum nicotinic acetylcholine receptor (nAChR) by compounds GSK575594A, diazepam and flumazenil discovered by structure-based virtual screening approach. Mol Biochem Parasitol 242: 111350.
Stewart, D.S., D.W. Pierce, M. Hotta, A.T. Stern, and S.A. Forman. (2014). Mutations at beta N265 in γ-aminobutyric acid type A receptors alter both binding affinity and efficacy of potent anesthetics. PLoS One 9: e111470.
Stuebler, A.G. and M. Jansen. (2020). Mobility of Lower MA-Helices for Ion Conduction through Lateral Portals in 5-HT Receptors. Biophys. J. [Epub: Ahead of Print]
Sugasawa, Y., J.R. Bracamontes, K. Krishnan, D.F. Covey, D.E. Reichert, G. Akk, Q. Chen, P. Tang, A.S. Evers, and W.W.L. Cheng. (2019). The molecular determinants of neurosteroid binding in the GABA(A) receptor. J Steroid Biochem Mol Biol 192: 105383. [Epub: Ahead of Print]
Sumner, R.L., R.L. McMillan, A. Forsyth, S.D. Muthukumaraswamy, and A.D. Shaw. (2024). Neurophysiological evidence that frontoparietal connectivity and GABA-A receptor changes underpin the antidepressant response to ketamine. Transl Psychiatry 14: 116.
Sun, C., H. Zhu, S. Clark, and E. Gouaux. (2023). Cryo-EM structures reveal native GABA receptor assemblies and pharmacology. Nature 622: 195-201.
Sun, C., H. Zhu, S. Clark, and E. Gouaux. (2023). Regulated assembly and neurosteroid modulation constrain GABA receptor pharmacology. bioRxiv.
Sun, J., J.F. Comeau, and J.E. Baenziger. (2016). Probing the structure of the uncoupled nicotinic acetylcholine receptor. Biochim. Biophys. Acta. 1859: 146-154. [Epub: Ahead of Print]
Sundararajan, T., A.M. Manzardo, and M.G. Butler. (2018). Functional analysis of schizophrenia genes using GeneAnalytics program and integrated databases. Gene 641: 25-34.
Syding, L.A., A. Kubik-Zahorodna, D.P. Reguera, P. Nickl, B. Hruskova, M. Kralikova, J. Kopkanova, V. Novosadova, P. Kasparek, J. Prochazka, J. Rozman, R. Turecek, and R. Sedlacek. (2023). Ablation of Influences Corticosterone Levels and Anxiety-like Behavior in Mice. Genes (Basel) 14:.
Szabo, A., A. Nourmahnad, E. Halpin, and S.A. Forman. (2019). Monod-Wyman-Changeux Allosteric Shift Analysis in Mutant α1β3γ2L GABAA Receptors Indicates Selectivity and Cross-Talk Among Intersubunit Transmembrane Anesthetic Sites. Mol Pharmacol. [Epub: Ahead of Print]
Szarecka, A., Y. Xu, and P. Tang. (2007). Dynamics of heteropentameric nicotinic acetylcholine receptor: implications of the gating mechanism. Proteins 68: 948-960.
Tae, H.S., M.O. Ortells, B.J. Tekarli, D. Manetti, M.N. Romanelli, J.M. McIntosh, D.J. Adams, and H.R. Arias. (2023). DM506 (3-Methyl-1,2,3,4,5,6-hexahydroazepino[4,5-]indole fumarate), a Novel Derivative of Ibogamine, Inhibits α7 and α9α10 Nicotinic Acetylcholine Receptors by Different Allosteric Mechanisms. ACS Chem Neurosci. [Epub: Ahead of Print]
Taha, M., A. Cartereau, E. Taillebois, and S.H. Thany. (2024). Flupyradifurone activates DUM neuron nicotinic acetylcholine receptors and stimulates an increase in intracellular calcium through the ryanodine receptors. Pestic Biochem Physiol 205: 106147.
Tang, B. and S.C.R. Lummis. (2018). The roles of aromatic residues in the glycine receptor transmembrane domain. BMC Neurosci 19: 53.
Tapia, L., A. Kuryatov, and J. Lindstrom. (2007). Ca2+ permeability of the (alpha4)3(beta2)2 stoichiometry greatly exceeds that of (alpha4)2(beta2)3 human acetylcholine receptors. Mol Pharmacol 71: 769-776.
Targowska-Duda, K.M., A.A. Kaczor, K. Jozwiak, and H.R. Arias. (2019). Molecular interactions of type I and type II positive allosteric modulators with the human α7 nicotinic acetylcholine receptor: an in silico study. J Biomol Struct Dyn 37: 411-439.
Tasneem, A., L.M. Iyer, E. Jakobsson, and L. Aravind. (2005). Identification of the prokaryotic ligand-gated ion channels and their implications for the mechanisms and origins of animal Cys-loop ion channels. Genome Biol 6: R4.
Terejko, K., M.A. Michałowski, I. Iżykowska, A. Dominik, A. Brzóstowicz, and J.W. Mozrzymas. (2021). Mutations at the M2 and M3 Transmembrane Helices of the GABARs α and β Subunits Affect Primarily Late Gating Transitions Including Opening/Closing and Desensitization. ACS Chem Neurosci 12: 2421-2436.
Therien, J.P. and J.E. Baenziger. (2017). Pentameric ligand-gated ion channels exhibit distinct transmembrane domain archetypes for folding/expression and function. Sci Rep 7: 450.
Thompson, A.J., H.A. Lester, and S.C. Lummis. (2010). The structural basis of function in Cys-loop receptors. Q. Rev. Biophys. 43: 449-499.
Thompson, J.R.E., C.A. Beaudoin, and S.C.R. Lummis. (2023). Modelling and Molecular Dynamics Predict the Structure and Interactions of the Glycine Receptor Intracellular Domain. Biomolecules 13:.
Thompson, M.J., J.A. Domville, and J.E. Baenziger. (2020). The functional role of the αM4 transmembrane helix in the muscle nicotinic acetylcholine receptor probed through mutagenesis and co-evolutionary analyses. J. Biol. Chem. [Epub: Ahead of Print]
Tomita, S. (2019). Molecular constituents and localization of the ionotropic GABA receptor complex in vivo. Curr Opin Neurobiol 57: 81-86. [Epub: Ahead of Print]
Tong, A., J.T. Petroff, 2nd, F.F. Hsu, P.A. Schmidpeter, C.M. Nimigean, L. Sharp, G. Brannigan, and W.W. Cheng. (2019). Direct binding of phosphatidylglycerol at specific sites modulates desensitization of a ligand-gated ion channel. Elife 8:.
Touroutine, D., R.M. Fox, S.E. Von Stetina, A. Burdina, D.M. Miller, 3rd, and J.E. Richmond. (2005). acr-16 encodes an essential subunit of the levamisole-resistant nicotinic receptor at the Caenorhabditis elegans neuromuscular junction. J. Biol. Chem. 280: 27013-27021.
Towers, P.R., L. Pym, M. Yokota, K. Matsuda, and D.B. Sattelle. (2006). Alpha7 mutants mimicking atypical motifs (YxxCC of loop-C, and E to H at -1'' in TM2) in the C. elegans LEV-8 subunit affect nicotinic acetylcholine receptor function. Invert Neurosci 6: 69-73.
Trattnig, S.M., A. Gasiorek, T.Z. Deeb, E.J. Ortiz, S.J. Moss, A.A. Jensen, and P.A. Davies. (2016). Copper and protons directly activate the zinc-activated channel. Biochem Pharmacol 103: 109-117.
Treinin, M. (2008). RIC-3 and nicotinic acetylcholine receptors: biogenesis, properties, and diversity. Biotechnol J 3: 1539-1547.
Treinin, M., B. Gillo, L. Liebman, and M. Chalfie. (1998). Two functionally dependent acetylcholine subunits are encoded in a single Caenorhabditis elegans operon. Proc. Natl. Acad. Sci. USA 95: 15492-15495.
Tribiños, F., P. Cuevas, I. Cornejo, F.V. Sepúlveda, and L.P. Cid. (2023). A new family of glutamate-gated chloride channels in parasitic sea louse Caligus rogercresseyi: A subunit refractory to activation by ivermectin is dominant in heteromeric assemblies. PLoS Pathog 19: e1011188.
Tricoire-Leignel, H. and S.H. Thany. (2010). Identification of critical elements determining toxins and insecticide affinity, ligand binding domains and channel properties. Adv Exp Med Biol 683: 45-52.
Tsetlin, V., D. Kuzmin, and I. Kasheverov. (2011). Assembly of nicotinic and other Cys-loop receptors. J Neurochem 116: 734-741.
Unwin, N. (1995). Acetylcholine receptor channel imaged in the open state. Nature 373: 37-43.
Unwin, N. (2013). Nicotinic acetylcholine receptor and the structural basis of neuromuscular transmission: insights from Torpedo postsynaptic membranes. Q. Rev. Biophys. 46: 283-322.
Unwin, N. (2017). Segregation of lipids near acetylcholine-receptor channels imaged by cryo-EM. IUCrJ 4: 393-399.
Unwin, N. (2021). Protein-Lipid Interplay at the Neuromuscular Junction. Microscopy (Oxf). [Epub: Ahead of Print]
Velisetty P., Chalamalasetti SV. and Chakrapani S. (2012). Conformational transitions underlying pore opening and desensitization in membrane-embedded Gloeobacter violaceus ligand-gated ion channel (GLIC). J Biol Chem. 287(44):36864-72.
Velisetty, P., S.V. Chalamalasetti, and S. Chakrapani. (2014). Structural basis for allosteric coupling at the membrane-protein interface in Gloeobacter violaceus ligand-gated ion channel (GLIC). J. Biol. Chem. 289: 3013-3025.
Viscarra, F., J.F. Chrestia, Y. Sanchez, E.G. Pérez, P.C. Biggin, C. Bouzat, I. Bermudez, and J.J. López. (2023). Side Groups Convert the α7 Nicotinic Receptor Agonist Ether Quinuclidine into a Type I Positive Allosteric Modulator. ACS Chem Neurosci 14: 2876-2887.
Volkova, Y.A., I.V. Rassokhina, E.A. Kondrakhin, A.V. Rossokhin, S.N. Kolbaev, T.B. Tihonova, M. Kh Dzhafarov, M.A. Schetinina, E.I. Chernoburova, E.V. Vasileva, A.S. Dmitrenok, G.I. Kovalev, I.N. Sharonova, and I.V. Zavarzin. (2022). Synthesis and evaluation of avermectin-imidazo[1,2-a]pyridine hybrids as potent GABA receptor modulators. Bioorg Chem 127: 105904.
Vulfius, C.A., D.S. Lebedev, E.V. Kryukova, D.S. Kudryavtsev, S.N. Kolbaev, Y.N. Utkin, and V.I. Tsetlin. (2020). PNU-120596, a positive allosteric modulator of mammalian α7 nicotinic acetylcholine receptor, is a negative modulator of ligand-gated chloride-selective channels of the gastropod Lymnaea stagnalis. J Neurochem 155: 274-284.
Wan, L., L. Chen, J. Yu, G. Wang, Z. Wu, B. Qian, X. Liu, and Y. Wang. (2020). Coordinated downregulation of KCC2 and GABA receptor contributes to inhibitory dysfunction during seizure induction. Biochem. Biophys. Res. Commun. 532: 489-495.
Wang HL., Cheng X. and Sine SM. (2012). Intramembrane proton binding site linked to activation of bacterial pentameric ion channel. J Biol Chem. 287(9):6482-9.
Wang, H.T., C.L. Tsai, and M.E. Chen. (2018). Nicotinic acetylcholine receptor subunit α6 associated with spinosad resistance in Rhyzopertha dominica (Coleoptera: Bostrichidae). Pestic Biochem Physiol 148: 68-73.
Wang, J., X. Wang, S.J. Lansdell, J. Zhang, N.S. Millar, and Y. Wu. (2016). A three amino acid deletion in the transmembrane domain of the nicotinic acetylcholine receptor α6 subunit confers high-level resistance to spinosad in Plutella xylostella. Insect Biochem Mol Biol 71: 29-36.
Wang, N., J. Lian, Y. Cao, A. Muheyati, S. Yuan, Y. Ma, S. Zhang, G. Yu, and R. Su. (2021). High-Dose Benzodiazepines Positively Modulate GABA Receptors via a Flumazenil-Insensitive Mechanism. Int J Mol Sci 23:.
Wang, P.F., A.A. Jensen, and L. Bunch. (2020). From Methaqualone and Beyond: Structure-Activity Relationship of 6-, 7-, and 8-Substituted 2,3-Diphenyl-quinazolin-4(3)-ones and in Silico Prediction of Putative Binding Modes of Quinazolin-4(3)-ones as Positive Allosteric Modulators of GABA Receptors. ACS Chem Neurosci 11: 4362-4375.
Wang, Q. and J.W. Lynch. (2012). A comparison of glycine- and ivermectin-mediated conformational changes in the glycine receptor ligand-binding domain. Int J Biochem. Cell Biol. 44: 335-340.
Wang, S., Q. Liu, X. Li, X. Zhao, L. Qiu, and J. Lin. (2018). Possible binding sites and interactions of propanidid and AZD3043 within the γ-aminobutyric acid type A receptor (GABAR). J Biomol Struct Dyn 36: 3926-3937.
Wang, W., E.A. Perens, G. Oikonomou, S.W. Wallace, Y. Lu, and S. Shaham. (2017). IGDB-2, an Ig/FNIII protein, binds the ion channel LGC-34 and controls sensory compartment morphogenesis in C. elegans. Dev Biol 430: 105-112.
Wang, X., A.M. Puinean, A.O. O Reilly, M.S. Williamson, C.L.C. Smelt, N.S. Millar, and Y. Wu. (2017). Mutations on M3 helix of Plutella xylostella glutamate-gated chloride channel confer unequal resistance to abamectin by two different mechanisms. Insect Biochem Mol Biol 86: 50-57.
Wang, X., R. Wang, Y. Yang, S. Wu, A.O. O''Reilly, and Y. Wu. (2015). A point mutation in the glutamate-gated chloride channel of Plutella xylostella is associated with resistance to abamectin. Insect Mol Biol. [Epub: Ahead of Print]
Wang, Y., Y.C. Zhang, K.X. Zhang, Z.Q. Jia, T. Tang, L.L. Zheng, D. Liu, and C.Q. Zhao. (2021). Neuroligin 3 from common cutworm enhances the GABA-induced current of recombinant SlRDL1 channel. Pest Manag Sci. [Epub: Ahead of Print]
Webster, R., S. Maxwell, H. Spearman, K. Tai, O. Beckstein, M. Sansom, and D. Beeson. (2012). A novel congenital myasthenic syndrome due to decreased acetylcholine receptor ion-channel conductance. Brain 135: 1070-1080.
Wei, Q., S.F. Wu, and C.F. Gao. (2017). Molecular characterization and expression pattern of three GABA receptor-like subunits in the small brown planthopper Laodelphax striatellus (Hemiptera: Delphacidae). Pestic Biochem Physiol 136: 34-40.
Weiss, S.A. (2023). Chloride ion dysregulation in epileptogenic neuronal networks. Neurobiol Dis 177: 106000.
Wells, M.M., T.S. Tillman, D.D. Mowrey, T. Sun, Y. Xu, and P. Tang. (2015). Ensemble-based virtual screening for cannabinoid-like potentiators of the human glycine receptor α1 for the treatment of pain. J Med Chem 58: 2958-2966.
Weltzin, M.M., A.A. George, R.J. Lukas, and P. Whiteaker. (2021). Sleep-related hypermotor epilepsy associated mutations uncover important kinetic roles of α4β2- nicotinic acetylcholine receptor intracellular structures. PLoS One 16: e0247825.
Westergard, T., R. Salari, J.V. Martin, and G. Brannigan. (2015). Interactions of L-3,5,4''-Triiodothyronine, Allopregnanolone, and Ivermectin with the GABAA Receptor: Evidence for Overlapping Intersubunit Binding Modes. PLoS One 10: e0139072.
Witzemann, V., E. Stein, B. Barg, T. Konno, M. Koenen, W. Kues, M. Criado, M. Hofmann, and B. Sakmann. (1990). Primary structure and functional expression of the α-, β-, γ-, δ- and ε-subunits of the acetylcholine receptor from rat muscle. Eur J Biochem 194: 437-448.
Woll, K.A., X. Zhou, N.V. Bhanu, B.A. Garcia, M. Covarrubias, K.W. Miller, and R.G. Eckenhoff. (2018). Identification of binding sites contributing to volatile anesthetic effects on GABA type A receptors. FASEB J. 32: 4172-4189.
Wu, P., D. Ma, M. Pierzchala, J. Wu, L.C. Yang, X. Mai, X. Chang, and T. Schmidt-Glenewinkel. (2005). The Drosophila acetylcholine receptor subunit D alpha5 is part of an α-bungarotoxin binding acetylcholine receptor. J. Biol. Chem. 280: 20987-20994.
Wu, Z., R. Lape, L. Jopp-Saile, B.J. O''Callaghan, T. Greiner, and L.G. Sivilotti. (2020). The Startle disease mutation, α1S270T, predicts shortening of glycinergic synaptic currents. J. Physiol. [Epub: Ahead of Print]
Xie, N., B.A. Bickley, and A.D. Gross. (2024). GABA-gated chloride channel mutation (Rdl) induces cholinergic physiological compensation resulting in cross resistance in Drosophila melanogaster. Pestic Biochem Physiol 203: 105972.
Xiong, W., X. Wu, D.M. Lovinger, and L. Zhang. (2012). A common molecular basis for exogenous and endogenous cannabinoid potentiation of glycine receptors. J. Neurosci. 32: 5200-5208.
Xue, H. (1998). Identification of major phylogenetic branches of inhibitory ligand-gated channel receptors. J. Mol. Evol. 47: 323-333.
Yamaguchi, M., Y. Sawa, K. Matsuda, F. Ozoe, and Y. Ozoe. (2012). Amino acid residues of both the extracellular and transmembrane domains influence binding of the antiparasitic agent milbemycin to Haemonchus contortus AVR-14B glutamate-gated chloride channels. Biochem. Biophys. Res. Commun. 419: 562-566.
Yamato, K., Y. Nakata, M. Takashima, F. Ozoe, M. Asahi, M. Kobayashi, and Y. Ozoe. (2020). Effects of intersubunit amino acid substitutions on GABA receptor sensitivity to the ectoparasiticide fluralaner. Pestic Biochem Physiol 163: 123-129.
Yang, T., D. Wang, X. Chen, Y. Liang, F. Guo, C. Wu, L. Jia, Z. Hou, W. Li, Z. He, and X. Wang. (2021). F-ASEM Imaging for Evaluating Atherosclerotic Plaques Linked to α7-Nicotinic Acetylcholine Receptor. Front Bioeng Biotechnol 9: 684221.
Yao, L., M. Wells, X. Wu, Y. Xu, L. Zhang, and W. Xiong. (2020). Membrane cholesterol dependence of cannabinoid modulation of glycine receptor. FASEB J. [Epub: Ahead of Print]
Yassin, L., B. Gillo, T. Kahan, S. Halevi, M. Eshel, and M. Treinin. (2001). Characterization of the deg-3/des-2 receptor: a nicotinic acetylcholine receptor that mutates to cause neuronal degeneration. Mol. Cell Neurosci 17: 589-599.
Yévenes, G.E. and H.U. Zeilhofer. (2011). Molecular sites for the positive allosteric modulation of glycine receptors by endocannabinoids. PLoS One 6: e23886.
Yin, X., G.F. Yang, D.B. Niu, J. Chen, M. Liao, H.Q. Cao, and C.W. Sheng. (2021). Identification and pharmacological characterization of histamine-gated chloride channels in the fall armyworm, Spodoptera frugiperda. Insect Biochem Mol Biol 140: 103698. [Epub: Ahead of Print]
Yoluk O., Lindahl E. and Andersson M. (2015). Conformational Gating Dynamics in the GluCl Anion-Selective Chloride Channel. ACS Chem Neurosci. 6(8):1459-67.
Yu, R., H.S. Tae, Q. Xu, D.J. Craik, D.J. Adams, T. Jiang, and Q. Kaas. (2019). Molecular dynamics simulations of dihydro-β-erythroidine bound to the human α4β2 nicotinic acetylcholine receptor. Br J Pharmacol. [Epub: Ahead of Print]
Yu, X., M. Wang, M. Kang, L. Liu, X. Guo, and B. Xu. (2011). Molecular cloning and characterization of two nicotinic acetylcholine receptor β subunit genes from Apis cerana cerana. Arch Insect Biochem Physiol 77: 163-178.
Yu, Z., D.C. Chiara, P.Y. Savechenkov, K.S. Bruzik, and J.B. Cohen. (2019). A photoreactive analog of allopregnanolone enables identification of steroid-binding sites in a nicotinic acetylcholine receptor. J. Biol. Chem. [Epub: Ahead of Print]
Yuan, S., S. Filipek, and H. Vogel. (2016). A Gating Mechanism of the Serotonin 5-HT3 Receptor. Structure 24: 816-825.
Yuan, X., D. Zhang, S. Mao, and Q. Wang. (2021). Filling the Gap in Understanding the Mechanism of GABAR and Propofol Using Computational Approaches. J Chem Inf Model 61: 1889-1901.
Zemkova, H., V. Tvrdonova, A. Bhattacharya, and M. Jindrichova. (2014). Allosteric modulation of ligand gated ion channels by ivermectin. Physiol Res 63Suppl1: S215-224.
Zhan, E., J. Jiang, Y. Wang, K. Zhang, T. Tang, Y. Chen, Z. Jia, Q. Wang, and C. Zhao. (2023). Shisa reduces the sensitivity of homomeric RDL channel to GABA in the two-spotted spider mite, Tetranychus urticae Koch. Pestic Biochem Physiol 192: 105414.
Zhang, D., M. McGregor, T. Bordia, X.A. Perez, J.M. McIntosh, M.W. Decker, and M. Quik. (2015). α7 nicotinic receptor agonists reduce levodopa-induced dyskinesias with severe nigrostriatal damage. Mov Disord. [Epub: Ahead of Print]
Zhang, X.L., J.Y. Zhou, P. Zhang, L. Lin, R. Mei, F.L. Zhang, Y.M. Chen, and R. Li. (2023). Clptm1, a new target in suppressing epileptic seizure by regulating GABA R-mediated inhibitory synaptic transmission in a PTZ-induced epilepsy model. Kaohsiung J Med Sci 39: 61-69.
Zhang, Z.Y., H.H. Bai, Z. Guo, H.L. Li, Y.T. He, X.L. Duan, Z.W. Suo, X. Yang, Y.X. He, and X.D. Hu. (2019). mGluR5/ERK signaling regulated the phosphorylation and function of glycine receptor α1ins subunit in spinal dorsal horn of mice. PLoS Biol 17: e3000371.
Zheng, F., A.P. Robertson, M. Abongwa, E.W. Yu, and R.J. Martin. (2016). The Ascaris suum nicotinic receptor, ACR-16, as a drug target: Four novel negative allosteric modulators from virtual screening. Int J Parasitol Drugs Drug Resist 6: 60-73.
Zhu, F. and G. Hummer. (2009). Gating transition of pentameric ligand-gated ion channels. Biophys. J. 97: 2456-2463.
Zhu, F. and G. Hummer. (2010). Pore opening and closing of a pentameric ligand-gated ion channel. Proc. Natl. Acad. Sci. USA 107: 19814-19819.
Zhu, S., A. Sridhar, J. Teng, R.J. Howard, E. Lindahl, and R.E. Hibbs. (2022). Structural and dynamic mechanisms of GABA receptor modulators with opposing activities. Nat Commun 13: 4582.
Zhuang, Y., C.M. Noviello, R.E. Hibbs, R.J. Howard, and E. Lindahl. (2022). Differential interactions of resting, activated, and desensitized states of the α7 nicotinic acetylcholine receptor with lipidic modulators. Proc. Natl. Acad. Sci. USA 119: e2208081119.
Zouridakis, M., P. Giastas, E. Zarkadas, D. Chroni-Tzartou, P. Bregestovski, and S.J. Tzartos. (2014). Crystal structures of free and antagonist-bound states of human α9 nicotinic receptor extracellular domain. Nat Struct Mol Biol 21: 976-980.
Zuo, H., L. Gao, Z. Hu, H. Liu, and G. Zhong. (2013). Cloning, expression analysis, and molecular modeling of the γ-aminobutyric acid receptor alpha2 subunit gene from the common cutworm, Spodoptera litura. J Insect Sci 13: 49.